PLCG1 (Homo sapiens): relations recorded in NCI Pathway Interaction Database
These relations were computed from reaction records, so a cited paper may support only one of the underlying steps.

PLCG1 catalyses a step that follows the step catalysed by PIP5K1B [PMID 164238, 1333955, 1644792, 1708307, 2167438, 2550068 and 74 more].